Type: protein
Organism: Homo sapiens

Curated causal relations that act on it:
1. Ub:E2 (complex: E2 conjugating enzyme, Ubiquitin) up-regulates the activity of [this protein] by ubiquitination.
  Evidence (PMID 34199813; Homo sapiens): The ubiquitination process is mediated sequentially by three classes of enzymes consisting of a Ub-activating enzyme E1, a Ub-conjugating enzyme E2, and a Ub ligase E3. Ub is first activated by E1 in an adenosine 5′-triphosphate (ATP)-dependent manner t

Regulated entity: TRIM58
Identifier: Q8NG06
Protein name: E3 ubiquitin-protein ligase TRIM58